A biochemical reaction

Equation:
L-Galactonate + NAD+ <=> D-Galacturonate + NADH + H+

Compounds:
- NAD+ (C00003, C21H28N7O14P2)
- NADH (C00004, C21H29N7O14P2)
- H+ (C00080, H)
- D-Galacturonate (C00333, C6H10O7)
- L-Galactonate (C15930, C6H12O7)

Substrate-product pairs:
- NAD+ / NADH (RC00001)
- D-Galacturonate / L-Galactonate (RC00108)

Pathways:
- Pentose and glucuronate interconversions (map00040)
- Metabolic pathways (map01100)

Modules:
- D-Galacturonate degradation (fungi), D-galacturonate => glycerol (M00630)

The reaction described above: L-galactonate:NAD+ oxidoreductase
KEGG reaction R10565

Enzymes:
- (EC 1.1.1.-)

Orthologs:
- D-galacturonate reductase (GAAA, K18106)
